Organism: Homo sapiens
Source: CORUM
Cell line: HEK 293
Purification: tandem affinity purification
Reference: PMID 17979178

Subunits (3):
- YWHAE (tyrosine 3-monooxygenase/tryptophan 5-monooxygenase activation protein epsilon): 14-3-3 protein epsilon
- MAP2K1 (mitogen-activated protein kinase kinase 1): Dual specificity mitogen-activated protein kinase kinase 1
- RAF1 (Raf-1 proto-oncogene, serine/threonine kinase): RAF proto-oncogene serine/threonine-protein kinase

Complex: MAP2K1-RAF1-YWHAE complex
Functions: signaling; mitogen-activated protein kinase kinase binding; 14-3-3 protein binding; protein serine/threonine kinase binding
